# D-galactosyl-N-acylsphingosine galactohydrolase
KEGG reaction R03617

Equation
Galactosylceramide + H2O <=> D-Galactose + N-Acylsphingosine

Compounds
- H2O (C00001, H2O)
- D-Galactose (C00124, C6H12O6)
- N-Acylsphingosine (C00195, C19H36NO3R)
- Galactosylceramide (C02686, C25H46NO8R)

Substrate-product pairs
- N-Acylsphingosine / Galactosylceramide (RC00059)
- D-Galactose / Galactosylceramide (RC00451)

Pathways
- Sphingolipid metabolism (map00600)
- Metabolic pathways (map01100)

Enzymes
- galactosylceramidase (EC 3.2.1.46)
- glycosylceramidase (EC 3.2.1.62)

Orthologs
- galactosylceramidase (GALC, K01202): human GALC

Cross-references
- RHEA: 14300
